(2E)-geranyl diphosphate = sabinene + diphosphate
Rhea reaction RHEA:68636

Left side:
- (2E)-geranyl diphosphate [geranyl diphosphate(3−)]: CHEBI:58057; formula C10H17O7P2, charge -3; SMILES CC(C)=CCC/C(C)=C/COP(=O)([O-])OP(=O)([O-])[O-]
Right side:
- sabinene: CHEBI:50027; formula C10H16, charge 0; SMILES C=C1CCC2(C(C)C)CC12
- diphosphate [diphosphate(3−)]: CHEBI:33019; formula HO7P2, charge -3; SMILES O=P([O-])([O-])OP(=O)([O-])O
Reaction SMILES (left to right): CC(C)=CCC/C(C)=C/COP(=O)([O-])OP(=O)([O-])[O-]>>C=C1CCC2(C(C)C)CC12.O=P([O-])([O-])OP(=O)([O-])O
Status: approved, chemically balanced.
Gene Ontology function: GO:0080015 sabinene synthase activity
Cross-references: MetaCyc RXN-5103
Comment: Published in: Chang Y.-T. and Chu F.-H. "Molecular cloning and characterization of monoterpene synthases from Litsea cubeba (Lour.) Persoon." Tree Genet. Genom. (2011) 7:835–844 DOI: 10.1007/s11295-011-0377-3
General form of 2 reaction(s):
- (2E)-geranyl diphosphate = (1S,5S)-sabinene + diphosphate (RHEA:25508)
- (2E)-geranyl diphosphate = (1R,5R)-sabinene + diphosphate (RHEA:32547)

Enzymes curated in Swiss-Prot (11 proteins, 9 organisms):
- Cananga odorata (Ylang-ylang tree) (Uvaria odorata): TPS1, Monoterepene synthase TPS1, chloropastic (A0A7G5KLV0; physiological direction left-to-right; experimental; PMID:25956881)
- Cannabis sativa (Hemp) (Marijuana): TPS1FN, (-)-limonene synthase TPS1FN, chloroplastic (A0A1V0QSF9; physiological direction left-to-right; experimental; PMID:28355238); TPS5FN, Myrcene synthase TPS5FN (A0A1V0QSG0; physiological direction left-to-right; experimental; PMID:28355238); TPS2FN, (+)-alpha-pinene synthase TPS2FN (A0A1V0QSH2; physiological direction left-to-right; experimental; PMID:28355238)
- Coffea arabica (Arabian coffee): TPS1, Limonene synthase, chloroplastic (A0A6P6W6H5; physiological direction left-to-right; experimental; PMID:23398891)
- Hedychium coronarium (White butterfly ginger-lily): TPS7, Monoterpene synthase 7, chloroplastic (W6HUT3; physiological direction left-to-right; experimental; PMID:25056927)
- Nicotiana alata (Winged tobacco) (Persian tobacco): TER, Terpineol synthase, chloroplastic (H6WZF2; physiological direction left-to-right; experimental; PMID:21527560)
- Nicotiana langsdorffii (Langsdorff's tobacco): TER, Terpineol synthase, chloroplastic (H2ELN1; physiological direction left-to-right; experimental; PMID:21527560)
- Nicotiana suaveolens (Australian tobacco): CIN, 1,8-cineol synthase, chloroplastic (A5Y5L5; physiological direction left-to-right; experimental; PMID:17611797)
- Salvia fruticosa (Greek sage): CinS1, Cineole synthase 1, chloroplastic (A6XH05; physiological direction left-to-right; experimental; PMID:17557809)
- Salvia pomifera (Apple sage): SabS1, Sabinene synthase 1, chloroplastic (A6XH06; physiological direction left-to-right; experimental; PMID:17557809)

Literature: PMID:25056927, PMID:15299125
